Type: protein
Organism: Homo sapiens

Curated causal relations that act on it:
1. AKT1 (RAC-alpha serine/threonine-protein kinase) up-regulates the activity of [this protein] by phosphorylation at Ser20 (TPPRKSAsLSNLHSL).
  Evidence (PMID 18573912; Homo sapiens): These observations argue that Chibby is a bona fide Akt substrate and that Akt kinase phosphorylates Chibby at the serine 20 residue.

Regulated entity: CBY1
Identifier: Q9Y3M2
Protein name: Protein chibby homolog 1